tfr1b (ZFIN:ZDB-GENE-041220-2)
Organism: Danio rerio
Type: Gene Ontology causal activity model

Annotated activities:
- tfr1b acts causally upstream of or within intracellular iron ion homeostasis [mutant phenotype: PMID 15563524]
- tfr1b acts causally upstream of or within hemoglobin biosynthetic process [mutant phenotype: PMID 15563524]